A compound

Properties
- Formula: C6H16N4O9P2
- Exact mass: 350.0393
- Mol weight: 350.1602

Reactions
- ATP + D-Lombricine <=> ADP + this compound (R03691, EC 2.7.3.5)

Pathways
- D-Amino acid metabolism (map00470)
- Metabolic pathways (map01100)

The compound described above: N-Phospho-D-lombricine
KEGG compound C02855

Cross-references
- PubChem: 5793
- ChEBI: 35265
- 3DMET: B01606
- NIKKAJI: J2.740.230E
